Pathway figure: Leptin signaling pathways
Paper: Protective effects of leptin against cerebral ischemia/reperfusion injury. Wen-Fang Zhang, et al. Exp Ther Med. 2019 May;17(5):3282-3290. PMC6447799, F3
Possible Homo sapiens genes, matched automatically to the figure's text: JAK2, STAT3, MTOR, SOCS3

Caption: Leptin signaling pathways. Leptin binds with OB-Rb and activates JAK2 in box1/2 (cytoplasmic motif located in the membrane proximal region of cytokine receptors). JAK2 is phosphorylated at 3 tyrosine residues. Subsequently, downstream pathways, including JAK2/STAT3, PI3K/AKT/mTOR/S6K, AKT/FOXO1 and SHP2/ERK or Ras are activated. AMP is able to activate AMPK. Leptin has an important role in brain protection. Specifically, it activates the JAK2/STAT3 signaling pathway. However, AG-490 is capable of reversing this brain-protective effect. Finally, SOCS3 negatively regulates OB-Rb signaling. JAK2, tyrosine kinase Janus kinase 2; CRHD, cytokine receptor homology domain; FN3, membrane proximal fibronectin type III; bs; STAT3, signal transducer and activator of transcription 3; PI3K, phosphatidylinositide-3 kinase; AMP, adenosine monophosphate; mTOR, mammalian target of rapamycin; S6K, ribosomal protein S6 kinase B1; FoxO1, forkhead box protein O1; SH2, Src homology 2 domain; SHP2, SH2 domain of protein tyrosine phosphatase 2; ERK, extracellular signal-regulated kinase; MAPK, mitogen-activated protein kinase; AG-490, Janus kinase/signal transduction protein and transcriptional inhibitor activator; SOCS3, suppressor of cytokine signaling 3; P, phosphate; OB-Rs, leptin receptor.
